Anks3 (MGI:MGI:1919865)
Organism: Mus musculus
Type: Gene Ontology causal activity model

Annotated activities:
- Anks3 has no recorded biological process [GO_REF:0000015]
- Anks3 has protein binding; input Anks6 [PMID 29395339]
Other statements:
- Anks3 (located in cytoplasm (part of metanephros)) [PMID 29395339]